Complex: PTF1-L complex (Ptf1a, Tcf12, Rbpjl)
Species: Rattus norvegicus
Database: CORUM
Description: Transcriptional activity of PTF1 complex is independent of Notch signaling, because Ptf1a occupies the NotchIC docking site on Rbpj and Rbpl. Since Rbpjl from rat was not available in the UniProt database at the time of annotation, the orthologous protein from mouse was used.
Disease: Mutations in Ptf1a are associated with pancreatic and cerebellar agenesis.
Cell line: pancreas
Purification: electrophoretic mobility supershift assay
Reference: PMID 16354684

Subunits (3):
- Ptf1a (pancreas associated transcription factor 1a): Pancreas transcription factor 1 subunit alpha
- Rbpjl (recombination signal binding protein for immunoglobulin kappa J region-like): Recombining binding protein suppressor of hairless-like protein
- Tcf12 (transcription factor 12): Transcription factor 12
